RHEA:56548: N-(5Z,8Z,11Z,14Z-eicosatetraenoyl)-1,2-diacyl-sn-glycero-3-phosphoethanolamine + H2O = N-(5Z,8Z,11Z,14Z-eicosatetraenoyl)-ethanolamine + a 1,2-diacyl-sn-glycero-3-phosphate + H(+)

Left side:
- N-(5Z,8Z,11Z,14Z-eicosatetraenoyl)-1,2-diacyl-sn-glycero-3-phosphoethanolamine [N-arachidonoyl-1,2-diacyl-sn-glycero-3-phosphoethanolamine(1−)]: CHEBI:140532; formula C27H41NO9PR2, charge -1; SMILES [1*]C(=O)OC[C@H](COP(=O)([O-])OCCNC(=O)CCC/C=C\C/C=C\C/C=C\C/C=C\CCCCC)OC([2*])=O
- H2O [water]: CHEBI:15377; formula H2O, charge 0; SMILES O
Right side:
- N-(5Z,8Z,11Z,14Z-eicosatetraenoyl)-ethanolamine [anandamide]: CHEBI:2700; formula C22H37NO2, charge 0; SMILES CCCCC/C=C\C/C=C\C/C=C\C/C=C\CCCC(=O)NCCO
- a 1,2-diacyl-sn-glycero-3-phosphate [1,2-diacyl-sn-glycerol 3-phosphate(2−)]: CHEBI:58608; formula C5H5O8PR2, charge -2; SMILES [1*]C(=O)OC[C@H](COP(=O)([O-])[O-])OC([2*])=O
- H(+) [hydron]: CHEBI:15378; formula H, charge 1; SMILES [H+]
Reaction SMILES (left to right): [1*]C(=O)OC[C@H](COP(=O)([O-])OCCNC(=O)CCC/C=C\C/C=C\C/C=C\C/C=C\CCCCC)OC([2*])=O.[H]O[H]>>CCCCC/C=C\C/C=C\C/C=C\C/C=C\CCCC(=O)NCCO.[1*]C(=O)OC[C@H](COP(=O)([O-])[O-])OC([2*])=O.[H+]
Status: approved, chemically balanced.
Gene Ontology function: GO:0070290 N-acylphosphatidylethanolamine-specific phospholipase D activity
Specific form of: an N-acyl-1,2-diacyl-sn-glycero-3-phosphoethanolamine + H2O = an N-acylethanolamine + a 1,2-diacyl-sn-glycero-3-phosphate + H(+) (RHEA:33159)
General form of 1 reaction(s):
- N-(5Z,8Z,11Z,14Z-eicosatetraenoyl)-1,2-di-(9Z-octadecenoyl)-sn-glycero-3-phosphoethanolamine + H2O = N-(5Z,8Z,11Z,14Z-eicosatetraenoyl)-ethanolamine + 1,2-di-(9Z-octadecenoyl)-sn-glycero-3-phosphate + H(+) (RHEA:45528)

Enzymes curated in Swiss-Prot (5 proteins, 5 organisms):
- Homo sapiens (Human): NAPEPLD, N-acyl-phosphatidylethanolamine-hydrolyzing phospholipase D (Q6IQ20; physiological direction left-to-right; experimental; PMID:27571266)
- Mus musculus (Mouse): Napepld, N-acyl-phosphatidylethanolamine-hydrolyzing phospholipase D (Q8BH82; physiological direction left-to-right; experimental; PMID:16605240)
- Bos taurus (Bovine): NAPEPLD, N-acyl-phosphatidylethanolamine-hydrolyzing phospholipase D (Q58CN9; physiological direction left-to-right; by similarity)
- Pongo abelii (Sumatran orangutan) (Pongo pygmaeus abelii): NAPEPLD, N-acyl-phosphatidylethanolamine-hydrolyzing phospholipase D (Q5RCU3; physiological direction left-to-right; by similarity)
- Rattus norvegicus (Rat): Napepld, N-acyl-phosphatidylethanolamine-hydrolyzing phospholipase D (Q769K2; physiological direction left-to-right; by similarity)

Literature: PMID:27571266
